Cumulative Haploinsufficiency and Triplosensitivity Drive Aneuploidy Patterns to Shape the Cancer Genome
Cumulative Haploinsufficiency and Triplosensitivity Drive Aneuploidy Patterns to Shape the Cancer Genome. Teresa Davoli, et al. Cell. ;155(4):948-962. PMC3891052, F3

Placement of predicted cancer drivers within specific cellular pathways. TSGs and OGs were predicted by TUSON Explorer and ranked by their associated combined q values. The predicted TSGs and OGs belonging to many known cellular pathways or complexes are shown and how they generally correspond to the hallmarks of cancer. TSGs are shown in red while OGs are shown in green and the color intensity is proportional to the combined q value as indicated. For some pathways, additional genes absent from the predicted TSGs and OGs were added and marked in grey for clarity of the pathway representation. While several genes are known to affect multiple pathways and hallmarks, only one function is presented for the sake of limiting the complexity of the diagram. An external black box outside the colored gene box highlights genes previously less well characterized for their roles in tumorigenesis. Also see and .

Possible Homo sapiens genes, matched automatically to the figure's text: TNF, RSPO2, PTPRK, EGFR, FAS, FZD6, NF1, GNAS, PTPN1, NF2, TRAF2, FADD, RNF4, NRAS, HRAS, KRAS, PSPH, TGFBR1, RASA1, BRAF, RALGDS, PRKCI, PTEN, APC, MTOR, SIK1, BAX, RHOA, FOXO1, RPL22, SHH, SUFU, SMO, CCNE1, HLA-DRA, BRDT, MDM2, CUL2, VHL, BCOR, SPOP, RUNX1, GATA3, EP300, EDA, SRC, SMC4, ATR, MAX, TRRAP, MYC, CHD4
Possible Mus musculus genes, matched automatically to the figure's text: Tnf, Rspo2, Wnt11, Ptprk, Egfr, Fas, Fzd6, Nf1, Gnas, Ptpn1, Nf2, Traf2, Fadd, Rnf4, Nras, Hras, Kras, Psph, Tgfbr1, Rasa1, Braf, Ralgds, Prkci, Pten, Apc, Mtor, Sik1, Mapk1, Bax, Rhoa, Foxo1, Rpl22, Shh, Sufu, Smo, Ccne1, Brdt, Mdm2, Cul2, Vhl, Bcor, Spop, Runx1, Gata3, Ep300, Eda, Src, Smc4, Atr, Max, Trrap, Myc, Chd4
